Target: KIF5C
Organism: Homo sapiens
Identifier: O60282
Protein name: Kinesin heavy chain isoform 5C

Regulation collected from pathway and interaction resources:
- MAPK10 (Mitogen-activated protein kinase 10) inhibits KIF5C [REACH, SIGNOR, iPTMnet; PMID 19525941, 24953741, 26794516]
- GRIP1 (Glutamate receptor-interacting protein 1) activates KIF5C [SIGNOR; PMID 31757889]
- HAP1 (Huntingtin-associated protein 1) activates KIF5C [SIGNOR; PMID 31757889]
- AR (Androgen receptor) regulates transcription of KIF5C [HTRIdb; PMID 20610535]
- Phosphorylation at Ser176 by MAPK10 [REACH, SIGNOR; PMID 19525941, 24953741, 26794516]
- Binding partners, no direction known: CSNK2A1 [IntAct, Lit-BM-17, SPIKE; PMID 19011756]; CSNK2A2 [IntAct, Lit-BM-17, SPIKE; PMID 19011756]; SNAPIN [HPRD, SPIKE; PMID 16169070]; YWHAG [HINT, HPRD, IntAct, SPIKE; PMID 17353931, 33961781, 35271311, 36931259, 15324660, 17145710]; YWHAQ [HINT, IntAct, SPIKE; PMID 17353931, 33961781, 17145710]

Intercellular roles and location: intracellular